EC 1.1.1.64: testosterone 17beta-dehydrogenase (NADP+) (BRENDA) (part 2 of 4)
Reaction: testosterone + NADP+ = androstenedione + NADPH + H+

Inhibitors (-) (continued):
- (RS)-3(2,3,3-triphenyl-prop-2-enoxycarbonyl)-3(prop-2-ynyl)pyrrolidine-2,5-dione (IC50: 0.00915 mM); Homo sapiens [le Lain 2002]
- (RS)-3(3'-phenylpropoxycarbonyl)-3(prop-2-ynyl)pyrrolidine-2,5-dione (IC50: 0.0421 mM); Homo sapiens [le Lain 2002]
- 1-(4-[[(2R)-2-methylpiperidin-1-yl]sulfonyl]phenyl)-1,3-dihydro-2H-pyrrol-2-one (IC50 value in HCT-116 cells engineered to over-express AKR1C3 is 11 nM); Homo sapiens [Heinrich 2013]
- 1-(4-[[(2R,6S)-2,6-dimethylpiperidin-1-yl]sulfonyl]phenyl)pyrrolidin-2-one (IC50 value in HCT-116 cells engineered to over-express AKR1C3 is 22 nM); Homo sapiens [Heinrich 2013]
- 1-(4-hydroxyphenyl)-butan-1-one (IC50: 0.08951 mM); Rattus norvegicus [Lota 2006]
- 1-(4-hydroxyphenyl)-ethanone (IC50: 1.70892 mM); Rattus norvegicus [Lota 2006]
- 1-(4-hydroxyphenyl)-heptan-1-one (IC50: 0.0784 mM); Rattus norvegicus [Lota 2006]
- 1-(4-hydroxyphenyl)-hexan-1-one (IC50: 0.01802 mM); Rattus norvegicus [Lota 2006]
- 1-(4-hydroxyphenyl)-nonan-1-one (IC50: 0.00286 mM); Rattus norvegicus [Lota 2006]
- 1-(4-hydroxyphenyl)-octan-1-one (IC50: 0.00652 mM); Rattus norvegicus [Lota 2006]
- 1-(4-hydroxyphenyl)-pentan-1-one (IC50: 0.00497 mM; IC50: 0.06052 mM); Rattus norvegicus [Lota 2006]
- 1-(4-hydroxyphenyl)-propan-1-one (IC50: 0.15056 mM); Rattus norvegicus [Lota 2006]
- 1-(4-hydroxyphenyl)-undeca-1-one (IC50: 0.00755 mM); Rattus norvegicus [Lota 2006]
- 1-[(3R,5S,8R,9S,10S,13S,14S)-10,13-dimethyl-2',17-dioxohexadecahydro-3'H-spiro[cyclopenta[a]phenanthrene-3,5'-[1,3]oxazolidin]-3'-yl]-3-(morpholin-4-yl)propan-2-yl cyclohexanecarboxylate; Homo sapiens [Djigoue 2015, Roy 2015]
- 1-[4-(3,4-dihydroisoquinolin-2(1H)-ylsulfonyl)phenyl]pyrrolidin-2-one (IC50 value in HCT-116 cells engineered to over-express AKR1C3 is 24 nM); Homo sapiens [Heinrich 2013]
- 1-methyl-3,17-dione-androsta-1,4-diene; Homo sapiens [Ning 2017]
- 2'-hydroxyflavanone; Homo sapiens [Skarydova 2014]
- 2,5-diphenyl-p-benzoquinone (IC50: 0.0027 mM, reduction of androstenedione); Homo sapiens [Poirier 2003]
- 2-(2,4-dioxo-1,3-thiazolidin-5-yl)-N-(2-hydroxyphenyl)acetamide (inhibitor is about 1000times more selective for isoform AKR1C3 over AKR1C2, and selectivity is even higher when compared with AKR1C1 and AKR1C4); Homo sapiens [Brozic 2012]
- 2-[[(3-hydroxyphenyl)carbonyl]amino]-4,5-dimethoxybenzoic acid; Homo sapiens [Sinreih 2012]
- 2-[[(3-hydroxyphenyl)carbonyl]amino]-5-nitrobenzoic acid; Homo sapiens [Sinreih 2012]
- 2-methylcinnamic acid (IC50: 0.0064 mM); Homo sapiens [Brozic 2006]
- 3,4,5-trimethoxycinnamic acid (IC50: 0.049 mM); Homo sapiens [Brozic 2006]
- 3-((4-nitronaphthalen-1-yl)amino)benzoic acid inhibitor nanomolar potency and selective inhibition of isoform AKR1C3 but also acts as an androgen receptor antagonist. It inhibits 5alpha-dihydrotestosterone stimulated androgen receptor reporter gene activity with an IC50 value of 4.7 microM and produces a concentration dependent reduction in androgen receptor levels in prostate cancer cells; Homo sapiens [Chen 2012]
- 3-(17'-oxo-5'alpha-androstan-3'alpha-oxy)propanoic acid (0.003 mM, 48% inhibition); Homo sapiens [Tchedam Ngatcha 2005]
- 3-(4-Bromo-2-methyl-benzyl)-7-hydroxy-chroman-4-one (IC50: 0.0083 mM, reduction of androstenedione); Homo sapiens [Poirier 2003]
- 3-(4-Chloro-2-methyl-benzyl)-7-hydroxy-chroman-4-one (IC50: 0.0018 mM, reduction of androstenedione); Homo sapiens [Poirier 2003]
- 3-(4-Fluoro-2-methyl-benzyl)-7-hydroxy-chroman-4-one (IC50: 0.007 mM, reduction of androstenedione); Homo sapiens [Poirier 2003]
- 3-[(4-nitrophenyl)amino]benzoic acid (94fold selectivity for the inhibition of isoform AKR1C3 over AKR1C2); Homo sapiens [Adeniji 2011]
- 3-[[4-(methoxymethyl)phenyl]amino]benzoic acid (360fold selectivity for the inhibition of isoform AKR1C3 over AKR1C2); Homo sapiens [Adeniji 2011]
- 3-[[4-(trifluoromethyl)phenyl]amino]benzoic acid (250fold selectivity for the inhibition of isoform AKR1C3 over AKR1C2); Homo sapiens [Adeniji 2011]
- 3-[[4-(trifluoromethyl)phenyl]amino]benzoic acid in complex with AKR1C3. Compound adopts a similar binding orientation as flufenamic acid, however, its phenylamino ring projects deeper into a subpocket and confers selectivity over the other AKR1C isoforms; Homo sapiens [Chen 2012]
- 3-coumaric acid (34% inhibition at 0.05 mM); Homo sapiens [Brozic 2006]
- 3-cyclohexyl-3-hydroxy-10,13-dimethyl-hexadecahydro-cyclopenta[a]phenanthren-17-one; Homo sapiens [Poirier 2003]
- 3-cyclohexylmethyl-3-hydroxy-10,13-dimethyl-hexadecahydro-cyclopenta[a]phenanthren-17-one; Homo sapiens [Poirier 2003]
- 3-cyclohexylpropanoic acid (weak inhibition, IC50: 0.1 mM, above); Homo sapiens [Brozic 2006]
- 3-hexyl-3-hydroxy-10,13-dimethyl-hexadecahydro-cyclopenta[a]phenanthren-17-one; Homo sapiens [Poirier 2003]
- 3-hydroxy-10,13-dimethyl-3-octyl-hexadecahydro-cyclopenta[a]phenanthren-17-one; Homo sapiens [Poirier 2003]
- 3-hydroxy-10,13-dimethyl-3-phenethyl-hexadecahydro-cyclopenta[a]phenanthren-17-one; Homo sapiens [Poirier 2003]
- 3-hydroxy-10,13-dimethyl-3-phenyl-hexadecahydro-cyclopenta[a]phenanthren-17-one; Homo sapiens [Poirier 2003]
- 3-pentyl-2-[[(pyridin-2-yl)methyl]sulfanyl]-7-(pyrrolidine-1-carbonyl)quinazolin-4(3H)-one (crystal structure analysis of enzyme-inhibitor complex); Homo sapiens [Amano 2015]
- 3-phenoxybenzoic acid (inhibitor carboxylic acid binds to the oxyanion site, in which the carboxylate group very closely overlays the acetate molecule found in other AKR1C3 structures and forms hydrogen bonds to the enzyme catalytic residues His117 and Tyr55, as well as to a conserved water network located in and near the SP3 subpocket. The 3-phenoxy ring extends into the SP1 subpocket and makes van der Waals contacts with the aromatic residues Phe306, Phe311 and Tyr319 that line the pocket); Homo sapiens [Jackson 2012]
- 3-trifluoromethylcinnamic acid (IC50: 0.043 mM); Homo sapiens [Brozic 2006]
- 3a-phenyl-2,3,3a,4-tetrahydro-1H-pyrrolo[1,2-a]benzimidazol-1-one (inhibitor shows 17fold and 30fold selectivity against isoforms AKR1C2 and AKR1C1, respectively, and much higher selectivity against AKR1C4); Homo sapiens [Brozic 2012]
- 3alpha,3beta-O-(1'-oxo-1',3'-propanediyloxy)-5alpha-androstan-17-one (0.003 mM, 53% inhibition); Homo sapiens [Tchedam Ngatcha 2005]
- 3alpha-(2'-hydroxypropanoxy)-5alpha-androstan-17-one (0.003 mM, 89% inhibition); Homo sapiens [Tchedam Ngatcha 2005]
- 3alpha-(3'-bromopropanoxy)-5alpha-androstan-17-one (0.003 mM, 93% inhibition); Homo sapiens [Tchedam Ngatcha 2005]
- 3alpha-(3'-hydroxypropanoxy)-5alpha-androstan-17-one (0.003 mM, 86% inhibition); Homo sapiens [Tchedam Ngatcha 2005]
- 3alpha-(prop-2'-enoxy)-5alpha-androstan-17-one (0.003 mM, 95% inhibition); Homo sapiens [Tchedam Ngatcha 2005]
- 3alpha-ethoxy-3beta-(phenylmethyl)-5alpha-androstan-17-one (0.003 mM, 92% inhibition, IC50: 352 nM); Homo sapiens [Tchedam Ngatcha 2005]
- 3alpha-ethoxy-5alpha-androstan-17-one (0.003 mM, 95% inhibition); Homo sapiens [Tchedam Ngatcha 2005]
- 3alpha-hexanoxy-3beta-(phenylmethyl)-5alpha-androstan-17-one (0.003 mM, 28% inhibition); Homo sapiens [Tchedam Ngatcha 2005]
- 3alpha-hexanoxy-5alpha-androstan-17-one (0.003 mM, 92% inhibition); Homo sapiens [Tchedam Ngatcha 2005]
- 3alpha-hydroxy-3'-phenyl-5alpha-androstan-17-one (0.003 mM, 95% inhibition, IC50: 81 nM); Homo sapiens [Tchedam Ngatcha 2005]
- 3alpha-hydroxy-3beta-(3'-hydroxypropyl)-5alpha-androstan-17-one (0.003 mM, 74% inhibition); Homo sapiens [Tchedam Ngatcha 2005]
- 3alpha-hydroxy-3beta-(prop-2'-enyl)-5alpha-androstan-17-one (0.003 mM, 76% inhibition); Homo sapiens [Tchedam Ngatcha 2005]
- 3alpha-hydroxy-3beta-methyl-5alpha-androstan-17-one (0.003 mM, 93% inhibition); Homo sapiens [Tchedam Ngatcha 2005]
- 3alpha-hydroxy-3beta-octyl-5alpha-androstan-17-one (0.003 mM, 92% inhibition, IC50: 147 nM); Homo sapiens [Tchedam Ngatcha 2005]
- 3alpha-hydroxy-3beta-phenylethyl-5alpha-androstan-17-one (0.003 mM, 93% inhibition, IC50: 99 nM); Homo sapiens [Tchedam Ngatcha 2005]
- 3alpha-hydroxy-3beta-phenylmethyl-5alpha-androstan-17-one (0.003 mM, 94% inhibition, IC50: 57 nM); Homo sapiens [Tchedam Ngatcha 2005]
- 3alpha-hydroxy-3beta-phenylpropyl-5alpha-androstan-17-one (0.003 mM, 97% inhibition); Homo sapiens [Tchedam Ngatcha 2005]
- 3alpha-hydroxy-3beta-propyl-5alpha-androstan-17-one (0.003 mM, 94% inhibition, IC50: 67 nM); Homo sapiens [Tchedam Ngatcha 2005]
- 3alpha-hydroxy-3beta-vinyl-5alpha-androstan-17-one (0.003 mM, 94% inhibition); Homo sapiens [Tchedam Ngatcha 2005]
- 3alpha-methoxy-3beta-(2'-phenylethyl)-5alpha-androstan-17-one (0.003 mM, 95% inhibition, IC50: 73 nM); Homo sapiens [Tchedam Ngatcha 2005]
- 3alpha-methoxy-3beta-(phenylmethyl)-5alpha-androstan-17-one (0.003 mM, 93% inhibition, IC50: 154 nM); Homo sapiens [Tchedam Ngatcha 2005]
- 3alpha-methoxy-5alpha-androstan-17-one (0.003 mM, 94% inhibition); Homo sapiens [Tchedam Ngatcha 2005]
- 3alpha-O-(spirotetrahydrofuran-2-yl)-5alpha-androstan-17-one (0.003 mM, 94% inhibition); Homo sapiens [Tchedam Ngatcha 2005]
- 3alpha-propanoxy-3beta-(phenylmethyl)-5alpha-androstan-17-one (0.003 mM, 87% inhibition); Homo sapiens [Tchedam Ngatcha 2005]
- 3alpha-propanoxy-5alpha-androstan-17-one (0.003 mM, 93% inhibition); Homo sapiens [Tchedam Ngatcha 2005]
- 3b-Methyl-5a-androstan-3a-ol-17-on; Homo sapiens [Poirier 2003]
- 3beta,3alpha-O-(1'-oxo-1',3'-propanediyloxy)-5alpha-androstan-17-one (0.003 mM, 93% inhibition); Homo sapiens [Tchedam Ngatcha 2005]
- 3beta-(2'-cyclohexylethyl)-3alpha-methoxy-5alpha-androstan-17-one (0.003 mM, 88% inhibition, IC50: 354 nM); Homo sapiens [Tchedam Ngatcha 2005]
- 3beta-cyclohexyl-3alpha-hydroxy-5alpha-androstan-17-one (0.003 mM, 95% inhibition, IC50: 97 nM); Homo sapiens [Tchedam Ngatcha 2005]
- 3beta-cyclohexylethyl-3alpha-hydroxy-5alpha-androstan-17-one (0.003 mM, 93% inhibition, IC50: 60 nM); Homo sapiens [Tchedam Ngatcha 2005]
- 3beta-cyclohexylethyl-androsterone (IC50: 60 nM); Homo sapiens [Poirier 2003]
- 3beta-cyclohexylmethyl-3alpha-hydroxy-5alpha-androstan-17-one (0.003 mM, 95% inhibition, IC50: 87 nM); Homo sapiens [Tchedam Ngatcha 2005]
- 3beta-dodecyl-3alpha-hydroxy-5alpha-androstan-17-one (0.003 mM, 77% inhibition); Homo sapiens [Tchedam Ngatcha 2005]
- 3beta-hydroxy-3alpha-(3'-hydroxypropyl)-5alpha-androstan-17-one (0.003 mM, 17% inhibition); Homo sapiens [Tchedam Ngatcha 2005]
- 3beta-hydroxy-3alpha-(prop-2'-enyl)-5alpha-androstan-17-one (0.003 mM, 36% inhibition); Homo sapiens [Tchedam Ngatcha 2005]
- 3beta-hydroxy-3alpha-methyl-5alpha-androstan-17-one (0.003 mM, 16% inhibition); Homo sapiens [Tchedam Ngatcha 2005]
- 3beta-hydroxy-3alpha-phenyl-5alpha-androstan-17-one (0.003 mM, 39% inhibition); Homo sapiens [Tchedam Ngatcha 2005]
- 3beta-hydroxy-3alpha-phenylmethyl-5alpha-androstan-17-one (0.003 mM, 39% inhibition); Homo sapiens [Tchedam Ngatcha 2005]
- 3beta-hydroxy-3alpha-propyl-5alpha-androstan-17-one (0.003 mM, 33% inhibition); Homo sapiens [Tchedam Ngatcha 2005]
- 3beta-n-butyl-3alpha-hydroxy-5alpha-androstan-17-one (0.003 mM, 92% inhibition, IC50: 116 nM); Homo sapiens [Tchedam Ngatcha 2005]
- 3beta-n-hexyl-3alpha-hydroxy-5alpha-androstan-17-one (0.003 mM, 95% inhibition, IC50: 100 nM); Homo sapiens [Tchedam Ngatcha 2005]
- 3beta-phenylmethyl-androsterone (IC50: 57 nM); Homo sapiens [Poirier 2003]
- 3beta-propyl-androsterone (IC50: 67 nM); Homo sapiens [Poirier 2003]
- 3beta-s-butyl-3alpha-hydroxy-5alpha-androstan-17-one (0.003 mM, 90% inhibition, IC50: 73 nM); Homo sapiens [Tchedam Ngatcha 2005]
- 3beta-sec-butyl-androsterone (IC50: 73 nM); Homo sapiens [Poirier 2003]
- 3beta-tert-butyl-3alpha-hydroxy-5alpha-androstan-17-one (0.003 mM, 93% inhibition, IC50: 142 nM); Homo sapiens [Tchedam Ngatcha 2005]
- 4-chloro-N-[(4-chlorophenyl)methyl]-5-nitro-1H-pyrazole-3-carboxamide (crystal structure analysis of enzyme-inhibitor complex); Homo sapiens [Amano 2015]
- 4-estrene-3,17-dione; Canis lupus familiaris [Poirier 2003]
- 4-Methylumbelliferone (IC50: 0.0009 mM, reduction of androstenedione); Homo sapiens [Poirier 2003]
- 4-Methylumbelliferone (IC50: 0.0019 mM); Homo sapiens [le Lain 2002]
- 4-nitro-2-([4-[3-(trifluoromethyl)phenyl]piperazin-1-yl]methyl)phenol (crystal structure analysis of enzyme-inhibitor complex); Homo sapiens [Amano 2015]
- 5-(3-bromo-4-hydroxybenzyl)-3-(4-methoxyphenyl)-1,3-thiazol-2-one (selective non-steroidal 17beta-HSD3 inhibitor that does not show any undesired inhibition of estrogen biosynthesis and does not possess the transcriptional activity against any of these nuclear receptors); Homo sapiens [Ning 2017]
- 5-(3-bromo-4-hydroxybenzyl)-3-(4-methoxyphenyl)-1,3-thiazol-2-one (starting compound for high-throughput screening. IC50 value 570 nM in cell-based assay); Homo sapiens [Harada 2012a]
- 5-(3-bromo-4-hydroxybenzylidene)-3-(4-fluorophenyl)-2-thioxo-1,3-oxazolidin-4-one (strong inhibitory activity on isoform 3beta-HSD3); Homo sapiens [Harada 2012b]
- 5-(3-bromo-4-hydroxybenzylidene)-3-(4-methoxyphenyl)-2-thioxo-1,3-thiazolidin-4-one (compound demonstrates significant selectivity for isoform 17beta-hydroxysteroid dehydrogenase type 3 over the related isoenzymes and nuclear receptors. IC50 value 14 nM in cell-based assay); Homo sapiens [Harada 2012a]
- 5-(3-bromo-4-hydroxybenzylidene)-3-(4-methylphenyl)-2-thioxo-1,3-oxazolidin-4-one (strong inhibitory activity on isoform 3beta-HSD3); Homo sapiens [Harada 2012b]
- 5-(3-chloro-5-fluoro-4-hydroxybenzylidene)-3-(4-methoxyphenyl)-2-thioxo-1,3-oxazolidin-4-one (strong inhibitory activity on isoform 3beta-HSD3); Homo sapiens [Harada 2012b]
- 5-(3-fluoro-4-hydroxybenzylidene)-3-(4-methoxyphenyl)-2-tioxo-1,3-oxazolidin-4-one (strong inhibitory activity on isoform 3beta-HSD3); Homo sapiens [Harada 2012b]
- 5-(benzenesulfonyl)-2-nitrophenol (crystal structure analysis of enzyme-inhibitor complex); Homo sapiens [Amano 2015]
- 5-[3,5-dichloro-4-(phosphonoxy)benzylidene]-3-(4-methoxyphenyl)-2-thioxo-1,3-oxazolidin-4-one (strong inhibitory activity on isoform 3beta-HSD3); Homo sapiens [Harada 2012b]
- 5-[3,5-dichloro-4-(phosphonoxy)benzylidene]-3-(4-methoxyphenyl)-2-thioxo-1,3-oxazolidin-4-one (strong inhibitory activity on isoform 3beta-HSD3. When administered orally at a high dose of 100 mg/kg, compound shows approximately two times more potent testosterone-lowering effect against a positive control in the luteinizing hormone-releasing hormone-induced T production assay. The T-lowering effect continues at ca 10% level of control over 4 h after administration); Rattus norvegicus [Harada 2012b]
- 5-androstene-3,17-dione; Canis lupus familiaris [Poirier 2003]
- 5-bromo-2-[[(3-hydroxyphenyl)carbonyl]amino]benzoic acid; Homo sapiens [Sinreih 2012]
- 5-chloro-2-[[(3-hydroxyphenyl)carbonyl]amino]benzoic acid; Homo sapiens [Sinreih 2012]
- 7-hydroxyflavone (IC50: 0.009 mM, reduction of androstenedione); Homo sapiens [Poirier 2003]
- 7-hydroxyflavone (IC50: 0.06698 mM); Rattus norvegicus [Lota 2006]
- atamestane; Homo sapiens [Poirier 2003]
- baicalein (IC50: 0.0093 mM, reduction of androstenedione); Homo sapiens [Poirier 2003]
- baicalein (IC50: 0.18592 mM); Rattus norvegicus [Lota 2006]
- Biochanin A (IC50: 0.0108 mM, reduction of androstenedione); Homo sapiens [Poirier 2003]
- bis(2-butoxyethyl) phthalate (potent inhibitor of testis 17beta-hydroxysteroid dehydrogenase type 3, additionally inhibits 3beta-hydroxysteriod dehydrogenase); Homo sapiens, Rattus norvegicus [Yuan 2012]
- caffeic acid (18% inhibition at 0.05 mM); Homo sapiens [Brozic 2006]
- canadine; Homo sapiens [Djigoue 2015, Skarydova 2014]
- Cinnamic acid (IC50: 0.050 mM); Homo sapiens [Brozic 2006]
- clomiphene (IC50: 0.0762 mM); Homo sapiens [le Lain 2002]
- corydaline; Homo sapiens [Djigoue 2015, Skarydova 2014]
- corypalmine; Homo sapiens [Djigoue 2015, Skarydova 2014]
- coumarin-3-carboxylic acid (30% inhibition at 0.05 mM); Homo sapiens [Brozic 2006]
- CuCl2 (10 mM, 40% inhibition); Cavia porcellus [Endahl 1960]
- Cyclopropanecarboxylic acid ((3R,10S,13S)-3-hydroxy-10,13-dimethyl-17-oxo-hexadecahydro-cyclopenta[a]phenanthren-3-yl)-octyl-amide (IC50: 57 nM); Homo sapiens [Poirier 2003]
- Cyclopropanecarboxylic acid cyclohexylmethyl-((3R,10S,13S)-3-hydroxy-10,13-dimethyl-17-oxo-hexadecahydro-cyclopenta[a]phenanthren-3-yl)-amide (IC50: 85 nM); Homo sapiens [Poirier 2003]
- dicyclohexyl phthalate (potent inhibitor of testis 17beta-hydroxysteroid dehydrogenase type 3, additionally inhibits 3beta-hydroxysteriod dehydrogenase); Homo sapiens, Rattus norvegicus [Yuan 2012]
- FeCl3 (10 mM, 54% inhibition); Cavia porcellus [Endahl 1960]
- heptanoic acid (1-{1-[(3-hydroxy-10,13-dimethyl-17-oxo-hexadecahydro-cyclopenta[a]phenanthren-3-ylmethyl)-carbamoyl]-2-phenyl-ethylcarbamoyl}-2-phenyl-ethyl)-amide (IC50: 227 nM); Homo sapiens [Poirier 2003]
- indomethacin; Homo sapiens [Skarydova 2014]
- methyl (2R)-2-[(3R,5S,8R,9S,10S,13S,14S)-10,13-dimethyl-2',17-dioxohexadecahydro-3'H-spiro[cyclopenta[a]phenanthrene-3,5'-[1,3]oxazolidin]-3'-yl]-4-methylpentanoate; Homo sapiens [Djigoue 2015]
- methyl (2R)-[(3R,5S,8R,9S,10S,13S,14S)-10,13-dimethyl-2',17-dioxohexadecahydro-3'H-spiro[cyclopenta[a]phenanthrene-3,5'-[1,3]oxazolidin]-3'-yl](phenoxy)acetate; Homo sapiens [Djigoue 2015]
- methyl (2S)-2-[(3R,5S,8R,9S,10S,13S,14S)-10,13-dimethyl-2',17-dioxohexadecahydro-3'H-spiro[cyclopenta[a]phenanthrene-3,5'-[1,3]oxazolidin]-3'-yl]-4-methylpentanoate; Homo sapiens [Djigoue 2015]
- methyl (2S)-[(3R,5S,8R,9S,10S,13S,14S)-10,13-dimethyl-2',17-dioxohexadecahydro-3'H-spiro[cyclopenta[a]phenanthrene-3,5'-[1,3]oxazolidin]-3'-yl](phenoxy)acetate; Homo sapiens [Djigoue 2015]
- methyl [(3R,5S,8R,9S,10S,13S,14S)-10,13-dimethyl-2',17-dioxohexadecahydro-3'H-spiro[cyclopenta[a]phenanthrene-3,5'-[1,3]oxazolidin]-3'-yl]acetate; Homo sapiens [Djigoue 2015]
- N-Adamantan-1-ylmethyl-N-((3R,10S,13S)-3-hydroxy-10,13-dimethyl-17-oxo-hexadecahydro-cyclopenta[a]phenanthren-3-yl)-butyramide (IC50: 35-57 nM); Homo sapiens [Poirier 2003]
- p-chloromercuribenzoate (10 mM, strong inhibition, 5% residual activity is reversed to 65% activity by either 1 mM glutathione or cysteine); Cavia porcellus [Endahl 1960]
- Pb(NO3)2 (10 mM, 30% inhibition); Cavia porcellus [Endahl 1960]
- phenyl-p-benzoquinone (IC50: 0.0057 mM, reduction of androstenedione); Homo sapiens [Poirier 2003]
- RM-532-105; Homo sapiens [Roy 2015]
- RM-532-105 (the inhibitor RM-532-105 seems to have difficulty penetrating the testis and was found to be concentrated in the testicular capsule, therefore unable to inhibit the 17beta-HSD3 located inside the testis); Homo sapiens [Ning 2017]
- S-petasin; Rattus norvegicus [Poirier 2003]
- scoulerine; Homo sapiens [Djigoue 2015, Skarydova 2014]
- Sodium amytal (10 mM, 25% inhibition); Cavia porcellus [Endahl 1960]
- Sodium cyanide (10 mM, progressive and marked inhibition); Cavia porcellus [Endahl 1960]
- STX-2171; Homo sapiens [Day 2009]
- STX-2622; Homo sapiens [Day 2009]
- STX-2624; Homo sapiens [Day 2009]
- STX2171 (ability to penetrate the cell. Lack of inhibition of 17beta-HSD2 (the enzyme that catalyzes the opposite reaction to that of 17beta-HSD3, which is the oxidation of active testosterone to inactive androstenedione)); Homo sapiens [Ning 2017]
- Stylopine; Homo sapiens [Djigoue 2015]
- Stylopine (the most potent inhibitor among the tested compounds that exhibited moderate selectivity towards AKR1C3 versus AKR1C1, EC 1.1.1.62. Stylopine significantly inhibits the AKR1C3-mediated reduction of daunorubicin in intact cells without considerable cytotoxic effects); Homo sapiens [Skarydova 2014]
- tamoxifen (IC50: 0.098 mM, time-dependent and irreversible); Homo sapiens [le Lain 2002]
- testosterone (1 mM, 62.8% inhibition of androstendione reduction); Sus scrofa [Inano 1974]
- tetrahydrocolumbamine; Homo sapiens [Djigoue 2015, Skarydova 2014]
- tetrahydroplamatine; Homo sapiens [Djigoue 2015, Skarydova 2014]
- umbelliferone (IC50: 0.0014 mM); Homo sapiens [le Lain 2002]
- umbelliferone (IC50: 0.0014 mM, reduction of androstenedione); Homo sapiens [Poirier 2003]
- ZnCl2 (10 mM, 90% inhibition); Cavia porcellus [Endahl 1960]

Ki:
- 0.000107 mM for 2-(2,4-dioxo-1,3-thiazolidin-5-yl)-N-(2-hydroxyphenyl)acetamide (pH 7.0, temperature not specified in the publication); Homo sapiens [Brozic 2012]
- 0.0024 mM for 4-estrene-3,17-dione; Canis lupus familiaris [Poirier 2003]
- 0.00273 mM for 3a-phenyl-2,3,3a,4-tetrahydro-1H-pyrrolo[1,2-a]benzimidazol-1-one (pH 7.0, temperature not specified in the publication); Homo sapiens [Brozic 2012]
- 0.0055 mM for dicyclohexyl phthalate (isoform 17beta-hydroxysteroid dehydrogenase type 3, pH 7.4, 37°C); Homo sapiens [Yuan 2012]
- 0.0068 mM for 5-androstene-3,17-dione; Canis lupus familiaris [Poirier 2003]
- 0.0085 mM for dicyclohexyl phthalate (isoform 17beta-hydroxysteroid dehydrogenase type 3, pH 7.4, 37°C); Rattus norvegicus [Yuan 2012]
- 0.0165 mM for dicyclohexyl phthalate (isoform 3beta-hydroxysteriod dehydrogenase, pH 7.4, 37°C); Rattus norvegicus [Yuan 2012]
- 0.017 mM for bis(2-butoxyethyl) phthalate (isoform 17beta-hydroxysteroid dehydrogenase type 3 , pH 7.4, 37°C); Homo sapiens [Yuan 2012]
- 0.0219 mM for dicyclohexyl phthalate (isoform 3beta-hydroxysteriod dehydrogenase, pH 7.4, 37°C); Homo sapiens [Yuan 2012]
- 0.0285 mM for bis(2-butoxyethyl) phthalate (isoform 17beta-hydroxysteroid dehydrogenase type 3 , pH 7.4, 37°C); Rattus norvegicus [Yuan 2012]
- 0.0335 mM for bis(2-butoxyethyl) phthalate (isoform 3beta-hydroxysteriod dehydrogenase , pH 7.4, 37°C); Homo sapiens [Yuan 2012]
- 0.05 mM for bis(2-butoxyethyl) phthalate (isoform 3beta-hydroxysteriod dehydrogenase , pH 7.4, 37°C); Rattus norvegicus [Yuan 2012]

IC50:
- 0.000001 mM for 5-[3,5-dichloro-4-(phosphonoxy)benzylidene]-3-(4-methoxyphenyl)-2-thioxo-1,3-oxazolidin-4-one (cell-based assay, pH not specified in the publication, temperature not specified in the publication); Homo sapiens [Harada 2012b]
- 0.000002 mM for 5-(3-bromo-4-hydroxybenzylidene)-3-(4-fluorophenyl)-2-thioxo-1,3-oxazolidin-4-one (cell-based assay, pH not specified in the publication, temperature not specified in the publication); Homo sapiens [Harada 2012b]
- 0.000002 mM for 5-(3-bromo-4-hydroxybenzylidene)-3-(4-methylphenyl)-2-thioxo-1,3-oxazolidin-4-one (cell-based assay, pH not specified in the publication, temperature not specified in the publication); Homo sapiens [Harada 2012b]
- 0.000002 mM for 5-(3-chloro-5-fluoro-4-hydroxybenzylidene)-3-(4-methoxyphenyl)-2-thioxo-1,3-oxazolidin-4-one (cell-based assay, pH not specified in the publication, temperature not specified in the publication); Homo sapiens [Harada 2012b]
- 0.000002 mM for 5-(3-fluoro-4-hydroxybenzylidene)-3-(4-methoxyphenyl)-2-tioxo-1,3-oxazolidin-4-one (cell-based assay, pH not specified in the publication, temperature not specified in the publication); Homo sapiens [Harada 2012b]
- 0.000006 mM for (3alpha,5alpha)-3-[[trans-2,5-dimethyl-4-[[2-(trifluoromethyl)-phenyl]sulfonyl]piperazin-1-yl]methyl]-3-hydroxyandrostan-17-one (assay uses homogenized cells, pH not specified in the publication, temperature not specified in the publication); Homo sapiens [Maltais 2011]
- 0.000014 mM for (3alpha,5alpha)-3-([(2R,5S)-2,5-dimethyl-4-[2-(trifluoromethyl)benzene-1-sulfonyl]piperazin-1-yl]methyl)-3-hydroxyandrostan-17-one (pH and temperature not specified in the publication); Rattus norvegicus [Djigoue 2013]
- 0.000022 mM for (3R,5'S,10S,13S)-5'-benzyl-10,13-dimethyltetradecahydro-6'H-spiro[cyclopenta[a]phenanthrene-3,2'-[1,4]oxazinane]-6',17(2H)-dione (pH and temperature not specified in the publication); Rattus norvegicus [Djigoue 2013]
- 0.000035-0.000057 mM for N-Adamantan-1-ylmethyl-N-((3R,10S,13S)-3-hydroxy-10,13-dimethyl-17-oxo-hexadecahydro-cyclopenta[a]phenanthren-3-yl)-butyramide (IC50: 35-57 nM); Homo sapiens [Poirier 2003]
- 0.000036 mM for 3-[(4-nitrophenyl)amino]benzoic acid (pH not specified in the publication, temperature not specified in the publication); Homo sapiens [Adeniji 2011]
- 0.000037 mM for (5-methyl-1H-indol-2-yl)(4-propylpiperidin-1-yl)methanone (pH 6.0, 22°C); Homo sapiens [Amano 2015]
- 0.000048 mM for (3R,5'S,10S,13S)-4',5'-dibenzyl-10,13-dimethyltetradecahydro-6'H-spiro[cyclopenta[a]phenanthrene-3,2'-[1,4]oxazinane]-6',17(2H)-dione (pH and temperature not specified in the publication); Rattus norvegicus [Djigoue 2013]
- 0.000052 mM for 1-[4-(3,4-dihydroisoquinolin-2(1H)-ylsulfonyl)phenyl]pyrrolidin-2-one (pH not specified in the publication, temperature not specified in the publication); Homo sapiens [Heinrich 2013]
- 0.000054 mM for 3-[[4-(methoxymethyl)phenyl]amino]benzoic acid (pH not specified in the publication, temperature not specified in the publication); Homo sapiens [Adeniji 2011]
- 0.000056 mM for 1-(4-[[(2R,6S)-2,6-dimethylpiperidin-1-yl]sulfonyl]phenyl)pyrrolidin-2-one (pH not specified in the publication, temperature not specified in the publication); Homo sapiens [Heinrich 2013]
- 0.000057 mM for 3alpha-hydroxy-3beta-phenylmethyl-5alpha-androstan-17-one (0.003 mM, 94% inhibition, IC50: 57 nM); Homo sapiens [Tchedam Ngatcha 2005]
- 0.000057 mM for 3beta-phenylmethyl-androsterone (IC50: 57 nM); Homo sapiens [Poirier 2003]
- 0.000057 mM for Cyclopropanecarboxylic acid ((3R,10S,13S)-3-hydroxy-10,13-dimethyl-17-oxo-hexadecahydro-cyclopenta[a]phenanthren-3-yl)-octyl-amide (IC50: 57 nM); Homo sapiens [Poirier 2003]
- 0.00006 mM for 3beta-cyclohexylethyl-3alpha-hydroxy-5alpha-androstan-17-one (0.003 mM, 93% inhibition, IC50: 60 nM); Homo sapiens [Tchedam Ngatcha 2005]
- 0.00006 mM for 3beta-cyclohexylethyl-androsterone (IC50: 60 nM); Homo sapiens [Poirier 2003]
- 0.000062 mM for 3-[[4-(trifluoromethyl)phenyl]amino]benzoic acid (pH not specified in the publication, temperature not specified in the publication); Homo sapiens [Adeniji 2011]
- 0.000067 mM for 3alpha-hydroxy-3beta-propyl-5alpha-androstan-17-one (0.003 mM, 94% inhibition, IC50: 67 nM); Homo sapiens [Tchedam Ngatcha 2005]
- 0.000067 mM for 3beta-propyl-androsterone (IC50: 67 nM); Homo sapiens [Poirier 2003]
- 0.000073 mM for 3alpha-methoxy-3beta-(2'-phenylethyl)-5alpha-androstan-17-one (0.003 mM, 95% inhibition, IC50: 73 nM); Homo sapiens [Tchedam Ngatcha 2005]
- 0.000073 mM for 3beta-s-butyl-3alpha-hydroxy-5alpha-androstan-17-one (0.003 mM, 90% inhibition, IC50: 73 nM); Homo sapiens [Tchedam Ngatcha 2005]
- 0.000073 mM for 3beta-sec-butyl-androsterone (IC50: 73 nM); Homo sapiens [Poirier 2003]
- 0.000074 mM for (3R,10S,13S)-3-[(2-Cyclopentyl-ethyl)-morpholin-4-yl-amino]-3-hydroxy-10,13-dimethyl-hexadecahydro-cyclopenta[a]phenanthren-17-one (IC50: 74 nM); Homo sapiens [Poirier 2003]
- 0.00008 mM for (3R,10S,13S)-3-(Adamantan-1-ylmethyl-butyl-amino)-3-hydroxy-10,13-dimethyl-hexadecahydro-cyclopenta[a]phenanthren-17-one (IC50: 80 nM); Homo sapiens [Poirier 2003]
- 0.000081 mM for 3alpha-hydroxy-3'-phenyl-5alpha-androstan-17-one (0.003 mM, 95% inhibition, IC50: 81 nM); Homo sapiens [Tchedam Ngatcha 2005]
- 0.000085 mM for Cyclopropanecarboxylic acid cyclohexylmethyl-((3R,10S,13S)-3-hydroxy-10,13-dimethyl-17-oxo-hexadecahydro-cyclopenta[a]phenanthren-3-yl)-amide (IC50: 85 nM); Homo sapiens [Poirier 2003]
- 0.000087 mM for 3beta-cyclohexylmethyl-3alpha-hydroxy-5alpha-androstan-17-one (0.003 mM, 95% inhibition, IC50: 87 nM); Homo sapiens [Tchedam Ngatcha 2005]
- 0.000094 mM for 1-(4-[[(2R)-2-methylpiperidin-1-yl]sulfonyl]phenyl)-1,3-dihydro-2H-pyrrol-2-one (pH not specified in the publication, temperature not specified in the publication); Homo sapiens [Heinrich 2013]
- 0.000097 mM for 3beta-cyclohexyl-3alpha-hydroxy-5alpha-androstan-17-one (0.003 mM, 95% inhibition, IC50: 97 nM); Homo sapiens [Tchedam Ngatcha 2005]
- 0.000099 mM for 3alpha-hydroxy-3beta-phenylethyl-5alpha-androstan-17-one (0.003 mM, 93% inhibition, IC50: 99 nM); Homo sapiens [Tchedam Ngatcha 2005]
- 0.0001 mM for 3beta-n-hexyl-3alpha-hydroxy-5alpha-androstan-17-one (0.003 mM, 95% inhibition, IC50: 100 nM); Homo sapiens [Tchedam Ngatcha 2005]
- 0.000116 mM for 3beta-n-butyl-3alpha-hydroxy-5alpha-androstan-17-one (0.003 mM, 92% inhibition, IC50: 116 nM); Homo sapiens [Tchedam Ngatcha 2005]
- 0.000142 mM for 3beta-tert-butyl-3alpha-hydroxy-5alpha-androstan-17-one (0.003 mM, 93% inhibition, IC50: 142 nM); Homo sapiens [Tchedam Ngatcha 2005]
- 0.000147 mM for 3alpha-hydroxy-3beta-octyl-5alpha-androstan-17-one (0.003 mM, 92% inhibition, IC50: 147 nM); Homo sapiens [Tchedam Ngatcha 2005]
- 0.000154 mM for 3alpha-methoxy-3beta-(phenylmethyl)-5alpha-androstan-17-one (0.003 mM, 93% inhibition, IC50: 154 nM); Homo sapiens [Tchedam Ngatcha 2005]
- 0.0002 mM for STX2171 (pH and temperature not specified in the publication); Homo sapiens [Ning 2017]
- 0.000201 mM for STX-2622 (at 37°C); Homo sapiens [Day 2009]
- 0.000213 mM for 2-(2,4-dioxo-1,3-thiazolidin-5-yl)-N-(2-hydroxyphenyl)acetamide (pH 7.0, temperature not specified in the publication); Homo sapiens [Brozic 2012]
- 0.000227 mM for heptanoic acid (1-{1-[(3-hydroxy-10,13-dimethyl-17-oxo-hexadecahydro-cyclopenta[a]phenanthren-3-ylmethyl)-carbamoyl]-2-phenyl-ethylcarbamoyl}-2-phenyl-ethyl)-amide (IC50: 227 nM); Homo sapiens [Poirier 2003]
- 0.00029 mM for 5-(benzenesulfonyl)-2-nitrophenol (pH 6.0, 22°C); Homo sapiens [Amano 2015]
- 0.000352 mM for 3alpha-ethoxy-3beta-(phenylmethyl)-5alpha-androstan-17-one (0.003 mM, 92% inhibition, IC50: 352 nM); Homo sapiens [Tchedam Ngatcha 2005]
- 0.000354 mM for 3beta-(2'-cyclohexylethyl)-3alpha-methoxy-5alpha-androstan-17-one (0.003 mM, 88% inhibition, IC50: 354 nM); Homo sapiens [Tchedam Ngatcha 2005]
- 0.00036 mM for (-)-gossypol (in PBS buffer, pH 7.2); Homo sapiens [Hu 2009]
- 0.000383 mM for STX-2171 (at 37°C); Homo sapiens [Day 2009]
- 0.000441 mM for STX-2624 (at 37°C); Homo sapiens [Day 2009]
- 0.00046 mM for indomethacin (pH 7.4, 37°C, determined with the oracin to dihydrooracin assay); Homo sapiens [Skarydova 2014]
- 0.00049 mM for 4-nitro-2-([4-[3-(trifluoromethyl)phenyl]piperazin-1-yl]methyl)phenol (pH 6.0, 22°C); Homo sapiens [Amano 2015]
- 0.00084 mM for 2-[[(3-hydroxyphenyl)carbonyl]amino]-5-nitrobenzoic acid (pH 7.0, temperature not specified in the publication); Homo sapiens [Sinreih 2012]
- 0.0009 mM for 4-Methylumbelliferone (IC50: 0.0009 mM, reduction of androstenedione); Homo sapiens [Poirier 2003]
- 0.0009 mM for Stylopine (pH 7.4, 37°C, determined with the oracin to dihydrooracin assay); Homo sapiens [Skarydova 2014]
- 0.00113 mM for (+)-gossypol (in PBS buffer, pH 7.2); Homo sapiens [Hu 2009]
- 0.0014 mM for umbelliferone (IC50: 0.0014 mM); Homo sapiens [le Lain 2002]
- 0.0014 mM for umbelliferone (IC50: 0.0014 mM, reduction of androstenedione); Homo sapiens [Poirier 2003]
- 0.0018 mM for 3-(4-Chloro-2-methyl-benzyl)-7-hydroxy-chroman-4-one (IC50: 0.0018 mM, reduction of androstenedione); Homo sapiens [Poirier 2003]
- 0.0019 mM for 4-Methylumbelliferone (IC50: 0.0019 mM); Homo sapiens [le Lain 2002]
- 0.0019 mM for 5-bromo-2-[[(3-hydroxyphenyl)carbonyl]amino]benzoic acid (pH 7.0, temperature not specified in the publication); Homo sapiens [Sinreih 2012]
- 0.0022 mM for 5-chloro-2-[[(3-hydroxyphenyl)carbonyl]amino]benzoic acid (pH 7.0, temperature not specified in the publication); Homo sapiens [Sinreih 2012]
- 0.0026 mM for 4-chloro-N-[(4-chlorophenyl)methyl]-5-nitro-1H-pyrazole-3-carboxamide (pH 6.0, 22°C); Homo sapiens [Amano 2015]

References:
[Inano 1974] Inano, H.; Tamaoki, B. Purificatition and properties of NADP-dependent 17beta-hydroxysteoid dehydrogenase solubilized from porcine-testicular microsomal fraction (1974), Eur. J. Biochem., 44, 13-23.
[Endahl 1960] Endahl, G.L.; Kochakian, C.D.; Hamm, D. Separation of a triphosphopyridine nucleotide-specific from a diphosphopyridine nucleotide-specific 17beta-hydroxy-(testosterone)dehydrogenase of guinea-pig liver (1960), J. Biol. Chem., 235, 2792-2796.
[Poirier 2003] Poirier, D. Inhibitors of 17beta-hydroxysteroid dehydrogenases (2003), Curr. Med. Chem., 10, 453-477.
[le Lain 2002] le Lain, R.; Barrell, K.J.; Saeed, G.S.; Nicholls, P.J.; Simons, C.; Kirby, A.; Smith, H.J. Some coumarins and triphenylethene derivatives as inhibitors of human testes microsomal 17beta-hydroxysteroid dehydrogenase (17beta-HSD type 3): further studies with tamoxifen on the rat testes microsomal enzyme (2002), J. Enzyme Inhib. Med. Chem., 17, 93-100.
[Lota 2006] Lota, R.K.; Dhanani, S.; Owen, C.P.; Ahmed, S. Synthesis, biochemical evaluation and rationalisation of the inhibitory activity of a series of 4-hydroxyphenyl ketones as potential inhibitors of 17beta-hydroxysteroid dehydrogenase type 3 (17beta-HSD3) (2006), Bioorg. Med. Chem. Lett., 16, 4519-4522.
[Tchedam Ngatcha 2005] Tchedam Ngatcha, B.; Luu-The, V.; Labrie, F.; Poirier, D. Androsterone 3alpha-ether-3beta-substituted and androsterone 3beta-substituted derivatives as inhibitors of type 3 17beta-hydroxysteroid dehydrogenase: chemical synthesis and structure-activity relationship (2005), J. Med. Chem., 48, 5257-5268.
[Brozic 2006] Brozic, P.; Golob, B.; Gomboc, N.; Rizner, T.L.; Gobec, S. Cinnamic acids as new inhibitors of 17beta-hydroxysteroid dehydrogenase type 5 (AKR1C3) (2006), Mol. Cell. Endocrinol., 248, 233-235.
[Hu 2009] Hu, G.X.; Zhou, H.Y.; Li, X.W.; Chen, B.B.; Xiao, Y.C.; Lian, Q.Q.; Liang, G.; Kim, H.H.; Zheng, Z.Q.; Hardy, D.O.; Ge, R.S. The (+)- and (-)-gossypols potently inhibit both 3beta-hydroxysteroid dehydrogenase and 17beta-hydroxysteroid dehydrogenase 3 in human and rat testes (2009), J. Steroid Biochem. Mol. Biol., 115, 14-19.
[Day 2009] Day, J.M.; Tutill, H.J.; Foster, P.A.; Bailey, H.V.; Heaton, W.B.; Sharland, C.M.; Vicker, N.; Potter, B.V.; Purohit, A.; Reed, M.J. Development of hormone-dependent prostate cancer models for the evaluation of inhibitors of 17beta-hydroxysteroid dehydrogenase type 3 (2009), Mol. Cell. Endocrinol., 301, 251-258.
[Jackson 2012] Jackson, V.J.; Yosaatmadja, Y.; Flanagan, J.U.; Squire, C.J. Structure of AKR1C3 with 3-phenoxybenzoic acid bound (2012), Acta Crystallogr. Sect. F, 68, 409-413.
[Adeniji 2011] Adeniji, A.O.; Twenter, B.M.; Byrns, M.C.; Jin, Y.; Winkler, J.D.; Penning, T.M. Discovery of substituted 3-(phenylamino)benzoic acids as potent and selective inhibitors of type 5 17beta-hydroxysteroid dehydrogenase (AKR1C3) (2011), Bioorg. Med. Chem. Lett., 21, 1464-1468.
[Chen 2012] Chen, M.; Adeniji, A.O.; Twenter, B.M.; Winkler, J.D.; Christianson, D.W.; Penning, T.M. Crystal structures of AKR1C3 containing an N-(aryl)amino-benzoate inhibitor and a bifunctional AKR1C3 inhibitor and androgen receptor antagonist. Therapeutic leads for castrate resistant prostate cancer (2012), Bioorg. Med. Chem. Lett., 22, 3492-3497.
[Harada 2012a] Harada, K.; Kubo, H.; Tanaka, A.; Nishioka, K. Identification of oxazolidinediones and thiazolidinediones as potent 17beta-hydroxysteroid dehydrogenase type 3 inhibitors (2012), Bioorg. Med. Chem. Lett., 22, 504-507.
[Sinreih 2012] Sinreih, M.; Sosic, I.; Beranic, N.; Turk, S.; Adeniji, A.O.; Penning, T.M.; Rizner, T.L.; Gobec, S. N-Benzoyl anthranilic acid derivatives as selective inhibitors of aldo-keto reductase AKR1C3 (2012), Bioorg. Med. Chem. Lett., 22, 5948-5951.
[Maltais 2011] Maltais, R.; Fournier, M.A.; Poirier, D. Development of 3-substituted-androsterone derivatives as potent inhibitors of 17beta-hydroxysteroid dehydrogenase type 3 (2011), Bioorg. Med. Chem., 19, 4652-4668.
[Harada 2012b] Harada, K.; Kubo, H.; Abe, J.; Haneta, M.; Conception, A.; Inoue, S.; Okada, S.; Nishioka, K. Discovery of potent and orally bioavailable 17beta-hydroxysteroid dehydrogenase type 3 inhibitors (2012), Bioorg. Med. Chem., 20, 3242-3254.
[Yuan 2012] Yuan, K.; Zhao, B.; Li, X.W.; Hu, G.X.; Su, Y.; Chu, Y.; Akingbemi, B.T.; Lian, Q.Q.; Ge, R.S. Effects of phthalates on 3beta-hydroxysteroid dehydrogenase and 17beta-hydroxysteroid dehydrogenase 3 activities in human and rat testes (2012), Chem. Biol. Interact., 195, 180-188.
[Heinrich 2013] Heinrich, D.M.; Flanagan, J.U.; Jamieson, S.M.; Silva, S.; Rigoreau, L.J.; Trivier, E.; Raynham, T.; Turnbull, A.P.; Denny, W.A. Synthesis and structure-activity relationships for 1-(4-(piperidin-1-ylsulfonyl)phenyl)pyrrolidin-2-ones as novel non-carboxylate inhibitors of the aldo-keto reductase enzyme AKR1C3 (2013), Eur. J. Med. Chem., 62, 738-744.
[Brozic 2012] Brozic, P.; Turk, S.; Adeniji, A.O.; Konc, J.; Janezic, D.; Penning, T.M.; Lanisnik Rizner, T.; Gobec, S. Selective inhibitors of aldo-keto reductases AKR1C1 and AKR1C3 discovered by virtual screening of a fragment library (2012), J. Med. Chem., 55, 7417-7424.
[Amano 2015] Amano, Y.; Yamaguchi, T.; Niimi, T.; Sakashita, H. Structures of complexes of type 5 17beta-hydroxysteroid dehydrogenase with structurally diverse inhibitors: insights into the conformational changes upon inhibitor binding (2015), Acta Crystallogr. Sect. D, 71, 918-927.
[Djigoue 2013] Djigoue, G.B.; Kenmogne, L.C.; Roy, J.; Poirier, D. Synthesis of 3-spiromorpholinone androsterone derivatives as inhibitors of 17beta-hydroxysteroid dehydrogenase type 3 (2013), Bioorg. Med. Chem. Lett., 23, 6360-6362.
[Djigoue 2015] Djigoue, G.B.; Kenmogne, L.C.; Roy, J.; Maltais, R.; Poirier, D. Design, chemical synthesis and biological evaluation of 3-spiromorpholinone/3-spirocarbamate androsterone derivatives as inhibitors of 17beta-hydroxysteroid dehydrogenase type 3 (2015), Bioorg. Med. Chem., 23, 5433-5451.
[Skarydova 2014] Skarydova, L.; Hofman, J.; Chlebek, J.; Havrankova, J.; Kosanova, K.; Skarka, A.; Hostalkova, A.; Plucha, T.; Cahlikova, L.; Wsol, V. Isoquinoline alkaloids as a novel type of AKR1C3 inhibitors (2014), J. Steroid Biochem. Mol. Biol., 143, 250-258.
[Roy 2015] Roy, J.; Fournier, M.A.; Maltais, R.; Kenmogne, L.C.; Poirier, D. Reprint of in vitro and in vivo evaluation of a 3beta-androsterone derivative as inhibitor of 17beta-hydroxysteroid dehydrogenase type 3 (2015), J. Steroid Biochem. Mol. Biol., 153, 170-178.
[Ning 2017] Ning, X.; Yang, Y.; Deng, H.; Zhang, Q.; Huang, Y.; Su, Z.; Fu, Y.; Xiang, Q.; Zhang, S. Development of 17beta-hydroxysteroid dehydrogenase type 3 as a target in hormone-dependent prostate cancer therapy (2017), Steroids, 121, 10-16 .